Compound: Tryptophan
KEGG compound C00806
Also called: alpha-Amino-beta-(3-indolyl)-propionic acid

[Properties]
  Formula: C11H12N2O2
  Exact mass: 204.0899
  Mol weight: 204.22

[Reactions]
  Tryptophan + Dimethylallyl diphosphate <=> Dimethylallyltryptophan + Diphosphate (R02943, EC 2.5.1.34)

[Cross-references]
  CAS: 54-12-6
  PubChem: 4064
  NIKKAJI: J237.577J
